Candidate Homo sapiens genes, from OCR of the figure and alias matching: SMAD2, SMAD4, SMAD3, PDGFB
Candidate Mus musculus genes, from OCR of the figure and alias matching: Smad2, Smad4, Tgfbr2, Smad3, Pdgfb, ras

Caption: Molecular pathways involved in the endothelial-to-mesenchymal transition (EndMT) regulation. These include transforming growth factor (TGF)-β, TNF-α, BMP, FGF, IL-1 β, Notch, WNT signaling, oxidative stress, and shear stress. TGF-β-induced EndMT involves the canonical Smad2/3 pathway. Additionally, it can activate Smad-independent pathways (1. Tak1, MKK3/6, JAK/p38MAPK; 2. RAS, MEK1/2, ERK1/2; 3. PI3K, Akt, NF-κB). Hypoxia induces EndMT through the effects of HIF-1α activation of Snail1. Shear stress forces (represented by undulating arrows) induce EndMT through several different molecular mechanisms. Other mechanisms include reactive oxygen species (ROS) generation and activation of NF-κB followed by the PI3K, resulting in the increased production and accumulation of ROS (yellow stars). A high level of glucose acts as an ERK1/2 activator and, therefore, regulates the EndMT.
Paper: Cytoskeleton Reorganization in EndMT—The Role in Cancer and Fibrotic Diseases. Wojciech Michał Ciszewski, et al. Int J Mol Sci. 2021 Nov;22(21):11607. PMC8583721, F2
Pathway figure: Cytoskeleton Reorganization in EndMT—The Role in Cancer and Fibrotic Diseases
